Pathway: siroheme biosynthesis
Organism: Pseudomonas aeruginosa (strain UCBPP-PA14)

Class: Porphyrin-containing compound metabolism

Sub-pathway: precorrin-2 from uroporphyrinogen III
Step 1 of 1: Siroheme synthase, gene cysG (PA14_30340), UniProt Q02NA3, EC 2.1.1.107, 1.3.1.76, 4.99.1.4
  uroporphyrinogen III + 2 S-adenosyl-L-methionine = precorrin-2 + 2 S-adenosyl-L-homocysteine + H(+) [RHEA:32459]
  precorrin-2 + NAD(+) = sirohydrochlorin + NADH + 2 H(+) [RHEA:15613]
  siroheme + 2 H(+) = sirohydrochlorin + Fe(2+) [RHEA:24360]
  Function: Multifunctional enzyme that catalyzes the SAM-dependent methylations of uroporphyrinogen III at position C-2 and C-7 to form precorrin-2 via precorrin-1. Then it catalyzes the NAD-dependent ring dehydrogenation of precorrin-2 to yield sirohydrochlorin. Finally, it catalyzes the ferrochelation of sirohydrochlorin to yield siroheme.
  Evidence for the pathway: by sequence model

Sub-pathway: sirohydrochlorin from precorrin-2
Step 1 of 1: Siroheme synthase, gene cysG (PA14_30340), UniProt Q02NA3, EC 2.1.1.107, 1.3.1.76, 4.99.1.4
  uroporphyrinogen III + 2 S-adenosyl-L-methionine = precorrin-2 + 2 S-adenosyl-L-homocysteine + H(+) [RHEA:32459]
  precorrin-2 + NAD(+) = sirohydrochlorin + NADH + 2 H(+) [RHEA:15613]
  siroheme + 2 H(+) = sirohydrochlorin + Fe(2+) [RHEA:24360]
  Evidence for the pathway: by sequence model

Sub-pathway: siroheme from sirohydrochlorin
Step 1 of 1: Siroheme synthase, gene cysG (PA14_30340), UniProt Q02NA3, EC 2.1.1.107, 1.3.1.76, 4.99.1.4
  uroporphyrinogen III + 2 S-adenosyl-L-methionine = precorrin-2 + 2 S-adenosyl-L-homocysteine + H(+) [RHEA:32459]
  precorrin-2 + NAD(+) = sirohydrochlorin + NADH + 2 H(+) [RHEA:15613]
  siroheme + 2 H(+) = sirohydrochlorin + Fe(2+) [RHEA:24360]
  Evidence for the pathway: by sequence model
